# Solute carrier family 15 member 2 (SLC15A2, UniProt Q16348)

Organism: Homo sapiens

## Function
Proton-coupled intake of oligopeptides of 2 to 4 amino acids with a preference for dipeptides

## Transport
Benazeprilat: Liver => Blood Vessel; transporter in Cell Membrane